Published model T_Maritima: Pyruvate metabolism
Organism: Thermotoga maritima MSB8
4 reactions and 6 genes.
The model file names no subsystems; reactions are grouped by the subsystem or pathway that their identifiers have in BiGG, VMH, KEGG or MetaCyc, so a group may be only a fragment of its pathway.

1. acetaldehyde dehydrogenase (acetylating) (ACALDi)
   Acetaldehyde + CoA + NAD+ -> Acetyl-CoA + H+ + NADH  (cytoplasm)
   Genes: TM_0111 and TM_0920

2. phosphotransacetylase (PTAr), EC 2.3.1.8
   Acetyl-CoA + Phosphate <-> Acetyl phosphate + CoA  (cytoplasm)
   Genes: TM_1130

3. acetate kinase (ACKr), EC 2.7.2.1, 2.7.2.15
   Acetate + ATP <-> Acetyl phosphate + ADP  (cytoplasm)
   Genes: TM_0274

4. oxaloacetate decarboxylase (OAADC), EC 1.1.1.38, 1.1.1.40, 4.1.1.3
   H+ + Oxaloacetate -> CO2 + Pyruvate  (cytoplasm)
   Genes: TM_0128 and TM_0880